Pathway figure: Analysis of genes upregulated by trehalose
Paper: Trehalose enhances neuronal differentiation with VEGF secretion in human iPSC-derived neural stem/progenitor cells. Sean K. Roose, et al. Regen Ther. 2025 Dec;30(NA). PMC12246652, F2
Automatic matches of the figure's words to Homo sapiens gene names (unchecked): CHUK, ERBB2, RHOU, CADPS2, ATP6AP1, INSIG2, INHBA, MYT1, FCGRT, TRIB3, MERTK, IRX6, KLF5, JAZF1, BIRC7, GATM, NDP, DNER, HPSE, CPEB1, CLDN1, CRB1, LRRTM2, PATJ, CBLN1

Caption: Analysis of genes upregulated by trehalose. a Ingenuity Pathway Analysis was performed using the 698 genes upregulated by 10 mg/ml trehalose treatment of 7 days. b Legends for the graphical summary and network analysis results. c Graphical summary of the effect of trehalose revealed by the upregulated genes. d Diagram showing the major network activated by trehalose. e Canonical pathways activated by trehalose. n = 4 for both control and trehalose groups
